Reaction: S-Adenosyl-L-methionine + Cobalt-precorrin 2 <-> S-Adenosyl-L-homocysteine + Cobalt-precorrin 3 (SABIO-RK)